Organism: Homo sapiens

Ligands in cell-cell communication lists:
LGALS9 (Galectin-9): listed by CellChatDB v2, CellPhoneDB v5; GALECTIN signalling; secreted signaling; Signaling by Galectin; ligand-receptor; PMID 21670307

Receptor: P4HB
Protein name: Protein disulfide-isomerase